Published model iAN840m: Methionine Metabolism
Organism: an organism that the file does not name
6 reactions and 7 genes.
The model file names no subsystems; reactions are grouped by the subsystem or pathway that their identifiers have in BiGG, VMH, KEGG or MetaCyc, so a group may be only a fragment of its pathway.

reaction | equation | compartment | EC | gene rule | PMID
AHCYSNS: S adenosylhomocysteine nucleosidase | S Adenosyl L homocysteine + H2O_H2O -> Adenine_C5H5N5 + S Ribosyl L homocysteine | cytosol | 3.2.2.9 | mtn | -
HSST: homoserine O succinyltransferase | L Homoserine + Succinyl CoA -> Coenzyme A + O Succinyl L homoserine | cytosol | 2.3.1.46 | metA | -
SHSL1: O succinylhomoserine lyase (L cysteine) | L Cysteine + O Succinyl L homoserine -> L Cystathionine + H_H + Succinate_C4H4O4 | cytosol | 2.5.1.48 | metC1 | - Closed in the default model.
CYSTL: cystathionine b lyase | L Cystathionine + H2O_H2O -> L Homocysteine + Ammonium_H4N + Pyruvate_C3H3O3 | cytosol | 4.4.1.8 | metC2 or metC3 | -
METS: methionine_synthase | 5 Methyltetrahydrofolate + L Homocysteine -> L Methionine + 5 6 7 8 Tetrahydrofolate | cytosol | 2.1.1.13 | metH | -
METAT: methionine_adenosyltransferase | ATP_C10H12N5O13P3 + H2O_H2O + L Methionine -> S Adenosyl L methionine + Phosphate_HO4P + Diphosphate_HO7P2 | cytosol | 2.5.1.6 | metK | -

Genes: mtn, metC2, metC3, metA, metK, metH, metC1